Nandrolone Decanoate
Oryctolagus cuniculus, Comparative Toxicogenomics Database, MeSH D000077603

Nandrolone Decanoate results in increased activity of protein:
- TERT (PMID 26541207)

Effects on cell and tissue processes:
- Nandrolone Decanoate results in increased leukocyte chemotaxis involved in inflammatory response, in Heart (PMID 26541207)
- Nandrolone Decanoate results in increased lipid catabolic process, in Heart (PMID 26541207)
